Inhibition, Cyclooxygenase activity leads to Decreased, Prostaglandin F2alpha synthesis, ovary
Key event relationship 681, AOP-Wiki
Upstream event: Inhibition, Cyclooxygenase activity
Downstream event: Decreased, Prostaglandin F2alpha synthesis, ovary

Part of:
- Cyclooxygenase inhibition leading to reproductive dysfunction via inhibition of pheromone release (AOP 101)